Biosynthesis/ acquisition of proline

Organism: Bacillus subtilis 168
Source: SubtiWiki functional category

Parent categories: Metabolism > Amino acid/ nitrogen metabolism > Biosynthesis/ acquisition of amino acids

Genes and their functions:
- proA (BSU_13130): biosynthesis of proline
   product: glutamate-5-semialdehyde dehydrogenase
   EC: 1.2.1.41
   reaction: L-glutamate 5-semialdehyde + NADP+ + phosphate => H+ + L-glutamyl 5-phosphate + NADPH (according to UniProt)
   localization: cytoplasm (according to Swiss-Prot)
- proB (BSU_13120): biosynthesis of proline
   product: glutamate 5-kinase
   EC: 2.7.2.11
   reaction: ATP + L-glutamate => ADP + L-glutamyl 5-phosphate (according to UniProt)
   effectors: the enzymatic activity is feedback-inhibited by proline {PubMed|16958849}}
   localization: cytoplasm (according to Swiss-Prot)
- proG (BSU_12910): biosynthesis of proline
   product: 1-pyrroline-5-carboxylate dehydrogenase
   EC: 1.5.1.2
   reaction: 1-pyrroline-5-carboxylate + NADPH + H+ => L-proline + NADP+ [PMID 28824574]; L-proline + NADP+ => 1-pyrroline-5-carboxylate + 2 H+ + NADPH (according to UniProt); L-proline + NAD+ => 1-pyrroline-5-carboxylate + 2 H+ + NADH (according to UniProt)
   cofactors: NADPH [PMID 28824574]
   effectors: feedback-inhibited by proline [PMID 28824574]
   localization: cytoplasm (according to Swiss-Prot)
- proH (BSU_18480): osmoadaptive de novo production of proline
   product: pyrroline-5-carboxylate reductase
   EC: 1.5.1.2
   reaction: 1-pyrroline-5-carboxylate + NAD(P)H + H+ => L-proline + NAD(P)+ [PMID 28824574]
   cofactors: NADPH [PMID 28824574]
   effectors: feedback-inhibited by proline [PMID 28824574]
   localization: cytoplasm (according to Swiss-Prot)
- proI (BSU_23800): biosynthesis of proline
   product: pyrroline-5-carboxylate reductase
   EC: 1.5.1.2
   reaction: 1-pyrroline-5-carboxylate + NADPH + H+ => L-proline + NADP+, activity is biologically not relevant [PMID 28824574]
   cofactors: NADPH [PMID 28824574]
- proJ (BSU_18470): osmoadaptive de novo production of proline
   product: glutamate 5-kinase
   EC: 2.7.2.11
   reaction: ATP + L-glutamate => ADP + L-glutamyl 5-phosphate (according to UniProt)
- putP (BSU_03220): proline uptake
   product: high affinity proline permease
   reaction: uptake of proline coupled to the uptake of sodium ions
   localization: cell membrane (according to UniProt)
